ochratoxin A biosynthetic gene cluster (FunBGCs FBGC00126)

Organism: Aspergillus niger CBS 513.88
Core enzymes: HR-PKS, NRPS

Genes, in cluster order
- otaD (AUS29486.1): FAD-dependent halogenase OtaD
- otaR1 (AUS29487.1): transcription factor OtaR1
- otaC (AUS29488.1): cytochrome P450 monooxygenase OtaC
- otaB (AUS29489.1): nonribosomal peptide synthetase OtaB
- otaY: probable cyclase OtaY
- otaA (AUS29490.1): polyketide synthase OtaA

References: PMID 29324288, doi:10.1016/j.ijfoodmicro.2017.12.028